Reaction: NAD+ + 1-Phenyl-1,2-ethanediol <-> Unknown + NADH + H+ (SABIO-RK)

Ovis aries: L-iditol 2-dehydrogenase (EC 1.1.1.14), SORD (P07846). Source: Reversible inhibition of sheep liver sorbitol dehydrogenase by thiol compounds (PMID 8898899).
  NAD+ + 1-Phenyl-1,2-ethanediol => NADH + Unknown + H+; tissue liver; rate law Substituted-enzyme mechanism; pH 7.4, 23.5 °C; Vmax/Km(1-Phenyl-1,2-ethanediol) 957 M^-1 s^-1, Km(1-Phenyl-1,2-ethanediol) 0.007 M, Vmax 6.7 s^-1, concentration(NAD+) 0.00094 M
  1-Phenyl-1,2-ethanediol + NAD+ => NADH + H+ + Unknown; tissue liver; rate law Dalziel equation for two substrate reaction; pH 9.9, 23.5 °C; Vmax/Km(1-Phenyl-1,2-ethanediol) 1.65e+04 M^-1 s^-1, Km(1-Phenyl-1,2-ethanediol) 0.0017 M, concentration(NAD+) 0.00094 M, Vmax 28 s^-1